Fenoldopam Drug Metabolism Action Pathway (PW144907)

Organism: Homo sapiens
Category: Drug Action

Compounds and other labels in the diagram:
Fenoldopam